EC 2.7.8.6: undecaprenyl-phosphate galactose phosphotransferase

Reaction catalysed:
- di-trans,octa-cis-undecaprenyl phosphate + UDP-alpha-D-galactose = alpha-D-galactosyl-di-trans,octa-cis-undecaprenyl diphosphate + UMP
Other names: poly(isoprenol)-phosphate galactosephosphotransferase
Class: Transferases (EC 2.-.-.-) > Transferring phosphorus-containing groups (EC 2.7.-.-) > Transferases for other substituted phosphate groups (EC 2.7.8.-)
Rhea reactions: di-trans,octa-cis-undecaprenyl phosphate + UDP-alpha-D-galactose = alpha-D-galactosyl-di-trans,octa-cis-undecaprenyl diphosphate + UMP (RHEA:11652)
Pathways recorded on its proteins:
- Bacterial outer membrane biogenesis; LPS O-antigen biosynthesis (1)

Swiss-Prot proteins (1 in 1 organisms):
- Salmonella typhimurium (strain LT2 / SGSC1412 / ATCC 700720): rfbP (P26406)
